L-cysteine = 2-aminoprop-2-enoate + hydrogen sulfide + H(+)
Rhea reaction RHEA:43036

Left side:
- L-cysteine [L-cysteine zwitterion]: CHEBI:35235; formula C3H7NO2S, charge 0; SMILES [NH3+][C@@H](CS)C(=O)[O-]
Right side:
- 2-aminoprop-2-enoate [2-ammonioprop-2-enoate]: CHEBI:76565; formula C3H5NO2, charge 0; SMILES C=C([NH3+])C(=O)[O-]
- hydrogen sulfide [hydrosulfide]: CHEBI:29919; formula HS, charge -1; SMILES [SH-]
- H(+) [hydron]: CHEBI:15378; formula H, charge 1; SMILES [H+]
Reaction SMILES (left to right): [NH3+][C@@H](CS)C(=O)[O-]>>C=C([NH3+])C(=O)[O-].[H][S-].[H+]
Status: approved, chemically balanced.
Cross-references: EcoCyc RXN-15129; MetaCyc RXN-15129
Comment: RHEA:43036 part of RHEA:24931

Literature: PMID:15683250
